Operon: yngJ to yngE operon
Species: Bacillus subtilis 168
Database: SubtiWiki

Genes in order:
1. yngJ (BSU_18260): 3-methylbutanoyl-CoA dehydrogenase
2. yngI (BSU_18250): aceto-acetyl-CoA ligase
3. yngH (BSU_18240): methylcrotonoyl-CoA carboxylase, subunit
4. yngHB (BSU_18239): acyl-CoA carboxylase subunit
5. yngG (BSU_18230): 3-hydroxy-3-methylglutaryl-coenzyme A (HMG-CoA) lyase
6. yngF (BSU_18220): methylglutaconyl-CoA hydratase
7. yngE (BSU_18210): methylcrotonoyl-CoA carboxylase, subunit

Sigma factor: sigE
